trans-3,5-C16-CoA (cpd16869) in ModelSEED biochemistry

Formed in:
- O2 + free-fatty-acids-diene-even-CoA <=> H2O2 + trans-3,5-C16-CoA (rxn13061)
Consumed in:
- trans-3,5-C16-CoA <=> trans-2,4-C16-CoA (rxn12889)